Pathway figure: Mesoporous Bioactive Glasses in Cancer Diagnosis and Therapy: Stimuli‐Responsive, Toxicity, Immunogenicity, and Clinical Translation
Paper: Mesoporous Bioactive Glasses in Cancer Diagnosis and Therapy: Stimuli‐Responsive, Toxicity, Immunogenicity, and Clinical Translation. Esmaeel Sharifi, et al. Adv Sci (Weinh). 2022 Jan;9(2):2102678. PMC8805580, F21

Caption: The convergent pathway toward clinical translation of MBGs requires a necessary balance between in vitro, in vivo, and in silico studies.
